PRKCB (protein kinase C beta)
Gallus gallus, PhosphoSitePlus kinase-substrate dataset

Notation: residue and position, then seven residues on each side, with modifiable residues in lower case

Substrates (2):
- RCJMB04_5k17: S668 LERPFRPsVTSVGRI (in vivo and in vitro, human kinase)
- RASGRP3 (RAS guanyl releasing protein 3): T133 YDWMRRVtQRKKISK (in vivo, human kinase)
